EC 1.11.1.11: L-ascorbate peroxidase (BRENDA) (part 9 of 11)
Reaction: 2 L-ascorbate +

Molecular weight:
- the second size exclusion chromatography (SEC) fraction (F2) shows a band of proteins between 158 and 440 kDa, whereas the F3 fraction corresponding to the dimeric form of AtAPX1 appears below 158 kDa, representing the major peak in SEC analysis; Arabidopsis thaliana [Kaur 2021]
- 10000 Da (partially purified enzyme, molecular weight cut-off centrifugation); Helicoverpa zea [Mathews 1997]
- 158000 Da (about, dimeric recombinant enzyme, gel filtration); Arabidopsis thaliana [Kaur 2021]
- 208900 Da (native PAGE and mass spectrometry); Musa x paradisiaca [Yadav 2019]
- 26000 Da (1 * 26000, SDS-PAGE, His-tagged protein); Panicum virgatum [Kovacs 2013]
- 27000 Da (determined by SDS-PAGE); Cenchrus americanus [Reddy 2009]
- 27000 Da (recombinant enzyme 1 and 2, calculated from sequence of cDNA); Glycine max [Caldwell 1998]
- 27500 Da (apparent molecular weight); Cenchrus americanus [Reddy 2009]
- 28000 Da (2 * 28000, calculated from sequence); Gossypium hirsutum [Li 2007]
- 28000 Da (both enzymes A and B); Galdieria partita [Sano 2001]
- 28000 Da (gel filtration); Zea mays, Brassica rapa, Pallavicinia lyellii [Koshiba 1993, Ishikawa 1996, Sajitha Rajan 2010]
- 28000 Da (native PAGE); Raphanus sativus [Ohya 1997]
- 28000 Da (x * 28000, SDS-PAGE, recombinant enzyme 2); Glycine max [Caldwell 1998]
- 28100 Da (ESI Q-TOF); Citrus limon [Dai 2012]
- 28500 Da (x * 28500, APX 1, x * 34000, APX 2, SDS-PAGE); Oryza sativa [Sharma 2004]
- 28500 Da (x * 28500, calculated); Eleusine coracana [Bhatt 2013]
- 29000 Da (1 * 29000, calculated, 1 * 29000, SDS-PAGE, His-tagged recombinant protein); Citrus limon [Dai 2012]
- 29500 Da (gel filtration, His-tagged protein); Panicum virgatum [Kovacs 2013]
- 30000 Da; Spinacia oleracea [Nakano 1987]
- 30000 Da (1 * 30000, SDS-PAGE, discrepancy to value from gel filtration probably due to enzyme conformation); Glycine max [Dalton 1987]
- 30000 Da (2 * 30000, SDS-PAGE); Euglena gracilis [Ishikawa 2010]
- 30000 Da (determined by SDS-PAGE and Western Blot analysis); Arabidopsis thaliana, Cyanidioschyzon merolae [Hirooka 2009]
- 30000 Da (determined by SDS-PAGE and Western blot analysis, LmAPX in the intermembrane space of the mitochondrial inner membrane is appr. 3.6 kDa shorter than the full-length gene); Leishmania major [Dolai 2008]
- 30000 Da (x * 30000, SDS-PAGE); Glycine max [Dalton 1996]
- 30000 Da (x * 30000, SDS-PAGE, recombinant enzyme 1); Glycine max [Caldwell 1998]
- 30030 Da (calculated from the cDNA clone encoding a mature protein of 282 amino acids); Chlamydomonas sp. [Takeda 2000]
- 31000 Da (gel filtration, native and recombinant enzyme); Chlamydomonas sp. [Takeda 2000]
- 31000 Da (x * 31000, SDS-PAGE); Solanum tuberosum [De Leonardis 2000]
- 31500 Da (2 * 31500, His-tag fused enzyme, SDS-PAGE); Gossypium hirsutum [Li 2007]
- 31580 Da (2 * 31580, calculated from sequence); Populus tomentosa [Lu 2007a]
- 32000 Da (gel filtration); Chlorella vulgaris [Takeda 1998]
- 34000 Da (x * 28500, APX 1, x * 34000, APX 2, SDS-PAGE); Oryza sativa [Sharma 2004]
- 34000 Da (x * 34000, SDS-PAGE); Ricinus communis [Karyotou 2005]
- 37370 Da (2 * 37370, SDS-PAGE); Populus tomentosa [Lu 2007a]
- 440000 Da (about, multimeric recombinant enzyme, gel filtration); Arabidopsis thaliana [Kaur 2021]
- 46000 Da (recombinant enzyme 2, column chromatography in the absence of denaturant); Glycine max [Caldwell 1998]
- 47000 Da; Vicia faba, Vicia sativa, Pisum sativum, Arachis hypogaea, Medicago sativa, Lupinus albus, Vigna unguiculata, Trifolium subterraneum, Alnus rubra [Dalton 1987]
- 47000 Da (gel filtration); Glycine max [Dalton 1987]
- 48000 Da (recombinant enzyme 1, column chromatography in the absence of denaturant); Glycine max [Caldwell 1998]
- 57000 Da (crude pea shoot extract, gel filtration, co-elution of two forms of the enzyme, B and C, which can be separated by cation-exchange chromatography); Pisum sativum [Gerbling 1984]
- 58000 Da (mature full length APX, gel filtration); Euglena gracilis [Ishikawa 2010]
- 60080 Da (mature full length APX, calculated from amino acid sequence); Euglena gracilis [Ishikawa 2010]
- 64200 Da (gel filtration); Gossypium hirsutum [Li 2007]
- 74000 Da (gel filtration); Populus tomentosa [Lu 2007a]
- 76000 Da (gel filtration); Euglena gracilis [Shigeoka 1980b]

pH optimum:
- 4.5 (assay at, thylakoid-bound chloroplastic isoenzyme); Camellia sinensis [Kvaratskhelia 1997]
- 4.5-5; Populus tomentosa [Cao 2017]
- 5-6; Zea mays [Koshiba 1993]
- 5.2 (enzyme form B); Pisum sativum [Gerbling 1984]
- 5.9-7; Glycine max [Dalton 1996]
- 6; Raphanus sativus [Ohya 1997]
- 6 (cytosolic APX); Pallavicinia lyellii [Sajitha Rajan 2010]
- 6.1; Chlorella vulgaris [Takeda 1998]
- 6.2; Euglena gracilis, Cucumis metulifer [Shigeoka 1980a, Shigeoka 1980b, Denli 2020]
- 6.2 (enzyme form C); Pisum sativum [Gerbling 1984]
- 6.3 (assay at); Brassica rapa [Ishikawa 1996]
- 6.4 (in gel activity assay); Cenchrus americanus [Reddy 2009]
- 6.5; Brassica rapa [Ishikawa 1996]
- 6.5 (APX 1); Oryza sativa [Sharma 2004]
- 6.5 (oxidation of ascorbate); Gossypium hirsutum [Li 2007]
- 6.5-7; Populus tomentosa [Lu 2007a]
- 6.6 (activity 75 units mg-1 protein min-1); Cenchrus americanus [Reddy 2009]
- 6.6 (recombinant enzyme 2); Glycine max [Caldwell 1998]
- 6.8; Chlamydomonas sp. [Takeda 2000]
- 7; Nicotiana tabacum, Solanum tuberosum, Musa x paradisiaca [Kvaratskhelia 1997, De Leonardis 2000, Yadav 2019]
- 7 (APX 2); Oryza sativa [Sharma 2004]
- 7 (activity assay); Stylosanthes guianensis, Hordeum vulgare, Arabidopsis thaliana, Cyanidioschyzon merolae [Zhou 2009, Xu 2008, Hirooka 2009]
- 7 (ascorbate peroxidase activity, assay at); Arabidopsis thaliana [Kaur 2021]
- 7 (assay at); Pisum sativum, Nicotiana tabacum, Glycine max, Helicoverpa zea, Chlorella vulgaris, Chlamydomonas sp., Riccia fluitans, Musa acuminata, Oryza sativa Japonica Group [Patterson 1994, Durner 1995, Dalton 1996, Mathews 1997, Caldwell 1998, Takeda 1998, Jones 1998, Takeda 2000, Burritt 2008, Xiao 2021, Turner 2018, Ma 2021]
- 7 (chloroplastic stromal and cytosolic enzyme, assay at); Camellia sinensis [Kvaratskhelia 1997]
- 7 (recombinant enzyme); Apium graveolens [Liu 2019]
- 7 (recombinant enzyme 1); Glycine max [Caldwell 1998]
- 7.2 (assay at); Leptomonas seymouri, Euglena gracilis, Blastochritidia sp. P57, Crithidia thermophila, Novymonas esmeraldas, Rhynchopus humris [Skodova-Sverakova 2020]
- 7.4 (activity assay); Arabidopsis thaliana [Koussevitzky 2008]
- 7.8 (activity assay); Populus tomentosa [Li 2009]
- 8; Crocus sativus [Ghamsari 2004]
- 8 (chaperone activity, assay at); Arabidopsis thaliana [Kaur 2021]
- 8 (chloroplast APX); Pallavicinia lyellii [Sajitha Rajan 2010]
- 8.5 (recombinant enzyme); Rhus chinensis [Ma 2019]

pH range:
- 4 (80% of maximum activity); Populus tomentosa [Cao 2017]
- 4-8 (over 20% of maximal activity within this range, cell-free enzyme extract, profile overview. Over 50% of maximal activity at pH 6.0-7.5); Cucumis metulifer [Denli 2020]
- 4.5-9.5 (activity range, profile overview); Apium graveolens [Liu 2019]
- 5-7.5 (pH 5: about 50% of maximal activity, pH 7.5: about 50% of maximal activity); Gossypium hirsutum [Li 2007]
- 5-7.8 (activity 35 units mg-1 protein min-1 at pH 5.0 and pH 7.8); Cenchrus americanus [Reddy 2009]
- 5-8 (both forms of the enzyme); Pisum sativum [Gerbling 1984]
- 5-8 (the activity of APX decreases rapidly at pH above 8.0); Pallavicinia lyellii [Sajitha Rajan 2010]
- 5-9 (pH 5.0: 68% of maximal activity, pH 9.0: 23% of maximal activity); Populus tomentosa [Lu 2007a]
- 5.5-9 (over 30% of maximal activity within this range, profile overview); Musa x paradisiaca [Yadav 2019]
- 6-7.9 (maximum activity maintained); Euglena gracilis [Shigeoka 1980b]
- 6-8; Citrus limon [Dai 2012]
- 7 (25% of maximum activity); Populus tomentosa [Cao 2017]

Temperature optimum:
- 22 °C (ascorbate peroxidase activity, assay at room temperature); Arabidopsis thaliana [Kaur 2021]
- 22 °C (assay at); Musa acuminata [Xiao 2021]
- 22 °C (assay at room temperature); Oryza sativa Japonica Group [Ma 2021]
- 23 °C (in gel activity assay at room temperature); Cenchrus americanus [Reddy 2009]
- 25 °C; Musa x paradisiaca [Yadav 2019]
- 25 °C (activity assay); Arabidopsis thaliana [Koussevitzky 2008]
- 25 °C (assay at); Riccia fluitans, Pisum sativum, Leptomonas seymouri, Euglena gracilis, Blastochritidia sp. P57, Crithidia thermophila, Novymonas esmeraldas, Rhynchopus humris [Burritt 2008, Turner 2018, Skodova-Sverakova 2020]
- 30 °C; Cucumis metulifer [Denli 2020]
- 30 °C (peroxidase assay); Leishmania major [Dolai 2008]
- 32 °C; Euglena gracilis [Shigeoka 1980a]
- 32 °C (assay at); Euglena gracilis [Shigeoka 1980b]
- 32-34 °C; Euglena gracilis [Shigeoka 1980b]
- 36.4 °C; Chlorella vulgaris [Takeda 1998]
- 38 °C; Brassica rapa [Ishikawa 1996]
- 40 °C; Pallavicinia lyellii [Sajitha Rajan 2010]
- 42 °C; Chlamydomonas sp. [Takeda 2000]
- 43 °C (chaperone activity, assay at); Arabidopsis thaliana [Kaur 2021]
- 45 °C; Populus tomentosa [Lu 2007a, Cao 2017]
- 55 °C (recombinant enzyme); Apium graveolens [Liu 2019]
- 60 °C (recombinant enzyme); Rhus chinensis [Ma 2019]
- 7.5 °C (activity assay); Saccharomyces cerevisiae [Meharenna 2008]

Temperature range:
- 10-80 °C (over 50% of maximal activity within this range, cell-free enzyme extract, profile overview); Cucumis metulifer [Denli 2020]
- 17-37 °C (over 30% of maximal activity within this range, profile overview); Musa x paradisiaca [Yadav 2019]
- 20-55 °C (20°C: about 65% of maximal activity, 55°C: about 40% of maximal activity); Populus tomentosa [Lu 2007a]
- 20-85 °C (activity range, profile overview. Inactivation at 90°C, maximum activity at 55°C); Apium graveolens [Liu 2019]
- 37 °C (wild-type, decrease in activity above); Arabidopsis thaliana [Zhang 2015]
- 42 °C (fusion protein with C-end tail of human alpha-synuclein, 50% residual activity); Arabidopsis thaliana [Zhang 2015]
- 42.3 °C (wild-type, less than 10% residual activity); Arabidopsis thaliana [Zhang 2015]
- 47.7 °C (wild-type, almost entire loss of activity); Jatropha curcas [Zhang 2015]
- 50.5 °C (fusion forms with C-terminal hyperacidic tails, no notable loss of activity below); Jatropha curcas [Zhang 2015]
- 64.5 °C (fusion protein with C-end tail of Arabidopsis tubulin TUA2, 50% residual activity); Arabidopsis thaliana [Zhang 2015]

pI:
- 5.18 (isozyme APX2, sequence calculation); Oryza sativa Japonica Group [Wu 2019]
- 5.27 (isozyme PtAPX1.2, sequence calculation); Populus trichocarpa [Wu 2019]
- 5.36 (isozyme APX8, sequence calculation); Oryza sativa Japonica Group [Wu 2019]
- 5.4 (isozyme PtAPX2, sequence calculation); Populus trichocarpa [Wu 2019]
- 5.42 (isozyme APX1, sequence calculation); Oryza sativa Japonica Group [Wu 2019]
- 5.43 (sequence calculation); Rhus chinensis [Ma 2019]
- 5.48 (isozyme PtAPX1.1, sequence calculation); Populus trichocarpa [Wu 2019]
- 5.53 (isozyme PpAPX2.2, sequence calculation); Physcomitrium patens [Wu 2019]
- 5.53 (isozyme PtAPX.3, sequence calculation); Populus trichocarpa [Wu 2019]
- 5.6 (calculated); Citrus limon [Dai 2012]
- 5.62 (estimated isoelectric point); Cenchrus americanus [Reddy 2009]
- 5.66 (isozyme PpAPX2.1, sequence calculation); Physcomitrium patens [Wu 2019]
- 5.72 (isozyme APX1, sequence calculation); Arabidopsis thaliana [Wu 2019]
- 5.83 (isozyme APX5, sequence calculation); Oryza sativa Japonica Group [Wu 2019]
- 5.87 (isozyme APX2, sequence calculation); Arabidopsis thaliana [Wu 2019]
- 6.15 (isozyme PpAPX6-related, sequence calculation); Physcomitrium patens [Wu 2019]
- 6.47 (isozyme APX3, sequence calculation); Arabidopsis thaliana [Wu 2019]
- 6.67 (isozyme PtAPX3, sequence calculation); Populus trichocarpa [Wu 2019]
- 6.72 (isozyme APX6, sequence calculation); Oryza sativa Japonica Group [Wu 2019]
- 6.81 (isozyme AtTAPX, sequence calculation); Arabidopsis thaliana [Wu 2019]
- 7.01 (isozyme PpAPX3, sequence calculation); Physcomitrium patens [Wu 2019]
- 7.06 (isozyme PtAPX5, sequence calculation); Populus trichocarpa [Wu 2019]
- 7.06 (isozyme PtAPX5-like, sequence calculation); Populus trichocarpa [Wu 2019]
- 7.5-9 (isozyme PtAPX-TL29, sequence calculation); Populus trichocarpa [Wu 2019]
- 7.74 (isozyme APX4, sequence calculation); Oryza sativa Japonica Group [Wu 2019]
- 8.11 (isozyme PpAPX-S, sequence calculation); Physcomitrium patens [Wu 2019]
- 8.25 (isozyme APX3, sequence calculation); Oryza sativa Japonica Group [Wu 2019]
- 8.31 (isozyme SAPX, sequence calculation); Arabidopsis thaliana [Wu 2019]
- 8.44 (isozyme PtAPX6 related, sequence calculation); Populus trichocarpa [Wu 2019]
- 8.63 (isozyme CreAPXheme, sequence calculation); Chlamydomonas reinhardtii [Wu 2019]
- 8.67 (isozyme CreAPX1, sequence calculation); Chlamydomonas reinhardtii [Wu 2019]
- 8.68 (isozyme PtAPX-S.1, sequence calculation); Populus trichocarpa [Wu 2019]
- 8.76 (isozyme APX7, sequence calculation); Oryza sativa Japonica Group [Wu 2019]
- 8.8 (isozyme APX5, sequence calculation); Arabidopsis thaliana [Wu 2019]
- 8.95 (isozyme CreAPX2, sequence calculation); Chlamydomonas reinhardtii [Wu 2019]
- 8.99 (isozyme APX6, sequence calculation); Arabidopsis thaliana [Wu 2019]
- 9.06 (isozyme PtAPX-S.2, sequence calculation); Populus trichocarpa [Wu 2019]
- 9.23 (isozyme CreAPX4, sequence calculation); Chlamydomonas reinhardtii [Wu 2019]
- sequence calculation 5.7; Dicranum scoparium [Onele 2021]

pH stability:
- 5-8 (the enzyme is not stable below pH 5.0 and above 8.0 for 24 h at 4°C, 68% of the activity is retained between pH 5.0 and 8.0 for 24 h at 4°C); Pallavicinia lyellii [Sajitha Rajan 2010]
- 6.5-7.5; Brassica rapa [Ishikawa 1996]

Thermal stability:
- 100 °C (10 min, loss of activity); Pisum sativum [Gerbling 1984]
- 100 °C (complete loss of activity); Helicoverpa zea [Mathews 1997]
- 37 °C (maximum activity maintained up to); Euglena gracilis [Shigeoka 1980b]
- 4 °C (half-life 10 h); Vicia faba, Vicia sativa, Pisum sativum, Glycine max, Arachis hypogaea, Medicago sativa, Lupinus albus, Vigna unguiculata, Trifolium subterraneum, Alnus rubra [Dalton 1987]
- 40 °C (inactivated after 5 min); Euglena gracilis [Shigeoka 1980b]
- 40 °C (preincubated in 30% sucrose and 0.05 mM ferrous sulfate, retains 88.1% activity after 5 min); Euglena gracilis [Shigeoka 1980b]
- 42.3 °C (wild-type, nearly 30 % of the solubility remains); Arabidopsis thaliana [Zhang 2015]
- 45 °C (half-life 6.5 min); Citrus limon [Dai 2012]
- 47.7 °C (wild-type, loss of solubility); Jatropha curcas [Zhang 2015]
- 49 °C (melting temperature of the ferric derivative, monitored by circular dichroism spectroscopy); Glycine max [Jones 1998]
- 50 °C (the enzyme retains full activity between pH 6 and pH 7.5); Chlorella vulgaris [Takeda 1998]
- 52 °C (complete inactivation); Euglena gracilis [Shigeoka 1980b]
- 55 °C (complete loss of activity); Brassica rapa [Ishikawa 1996]
- 57 °C (melting temperature of the ferric-cyanide derivative, monitored by circular dichroism spectroscopy); Glycine max [Jones 1998]
- 60 °C (complete loss of activity); Chlorella vulgaris [Takeda 1998]
- 60 °C (the enzyme is relatively stable at 60°C, with 54% loss of activity); Pallavicinia lyellii [Sajitha Rajan 2010]
- 70 °C (5 min, complete inactivation); Pisum sativum [Gerbling 1984]

Stability:
- dialysis of crude enzyme preparations for 24 h against a buffer depleted of ascorbate or sorbitol results in 90% and 20% loss in enzyme activity, respectively. In air saturated solutions, salting-out results in a significant loss in enzyme activity, therefore exchange to N2 gas is performed prior to salting-out of the root enzyme; Raphanus sativus [Ohya 1997]
- enzyme retains 35% activity after chymotrypsin digestion at pH 8 and 37°C for 40 min; Citrus limon [Dai 2012]
- loss of activity after incubation of crude extracts from pea shoots with either pronase or chymotrypsin; Pisum sativum [Gerbling 1984]
- the enzyme is completely inactivated within 30 s in ascorbate-depleted medium under anaerobic conditions; Solanum tuberosum [De Leonardis 2000]
- the enzyme is relatively stable in ascorbate-depleted medium; Chlamydomonas sp. [Takeda 2000]
- the enzyme is very unstable in the absence of ascorbate and looses its activity within min particularly in the case of chloroplastic and mitochondrial isoforms; Cenchrus americanus [Reddy 2009]
- the half-inactivation time is estimated to be 15 min, when the enzyme is diluted with ascorbate-depleted medium; Chlorella vulgaris [Takeda 1998]
- the recombinant enzyme-B remains active for at least 180 min after depletion of ascorbate; Galdieria partita [Kitajima 2002]
- when the enzyme is diluted with the ascorbate-deleted medium, the half inactivation time is approximately 15 min; Pallavicinia lyellii [Sajitha Rajan 2010]

Storage:
- -20°C or -80°C, crude extracts of root nodules, 50 mM potassium phosphate buffer, pH 7.0, several months; Glycine max [Dalton 1987]
- -80°C, intact soybean nodules, stable, 3 years; Glycine max [Dalton 1987]
- 4°C, crude extracts of root nodules, in air, 25% loss of activity, 15 days; Glycine max [Dalton 1987]
- 4°C, crude extracts of root nodules, in air, stable, 6 days; Glycine max [Dalton 1987]
- effect of dfferent storage methods such as freeze-drying, freezing at -20°C, and freezing at -80°C on the activity of enzyme ascorbate peroxidase from two rice varieties, overview. When subjected to different storage methods, there are no differences between varieties, but strong effects of the different storage methods on enzyme activities are found strongly differing between extracts from stored tissue samples or extracts stored from freshly sampled material. Enzyme-specific storage methods and durations allow for expanding the window for analyses in large experimental studies involving destructive samplings for enzyme kinetics; Oryza sativa [Hartmann 2019]

Oxidation stability:
- not stable under aerobic conditions; Spinacia oleracea [Nakano 1987]
- stabilization by ascorbate and sorbitol; Spinacia oleracea [Nakano 1987]

Organic solvents:
- Ethylene glycol (PEG 6000, 40% in assay medium, 50% inhibition of aPX 1, 65% inhibition of APX 2 with increase in enzyme Km values, incorporation of 1 M proline, glycine betaine or sucrose in presence of PEG in the assay medium restores); Oryza sativa [Sharma 2004]

Crystal structure:
- construction of a 3-D structural model based on the crystal structure of Pisum sativum Apx, PDB code 1APX; Citrus limon [Dai 2012]
- crystals of Cys32Ser-mutant and DTNB-modified enzyme grown using the hanging drop, vapor diffusion method. The 2.0 A X-ray crystal structure of DTNB-modified enzyme shows clear electron density for the TNB group covalently attached to Cys32 in all four molecules of the asymmetric unit, indicating complete and specific modification; Pisum sativum [Mandelman 1998]
- homology modeling based on soybean APX, PDBID 1OAF. The substrate binding cavity involves residues at positions 30KSCAPL35, 167RCH169 and 172R wherein ascorbate is accommodated via three H-bonds involving 30Lys at the c-edge of heme. 169His served as a bridge between heme-porphyrin of APX and ascorbate creating a charge relay system. Cd binds at 29EKSCAPL35, a site similar to ascorbate binding site. In a complex with jasmonic acid, 4 H-bonds hold jasmonic acid in a cavity at gamma-edge on the distal side of heme. Cadmium does not replace iron or ascorbate or jasmonic acid but binds electrostatically on the surface at a separate site; Oryza sativa Japonica Group [Singh 2014]
- homology modeling based on template structure PDB ID 1APX from Pisum sativum; Solanum lycopersicum [Tripathi 2016]
- in complex with ascorbate; Glycine max [Sharp 2003]
- in complex with salicylhydroxamic acid; Glycine max [Sharp 2003]
- modeling of 3-D-structure. The distal histidine is hydrogen-bonded with the side chain of residue Asn71, which in turn is hydrogen-bonded with the backbone carbonyl of a residue Glu65. At the closed proximal site of heme, residue His163 is bound to heme iron and forms a strong hydrogen bond with buried residue Asp208. These six residues constitute the active site and are conserved; Eleusine coracana [Bhatt 2013]
- modeling of structure based on Leishmania major peroxidase, PDB code 3RIV_A. Residues Glu133, Val127, and Ser301 amino acids may play a key role in the inhibition; Leishmania donovani [Kumar 2014]
- modeling of structure. The important active site residues His42, Trp 179, Asp 208 are located near by each other; Panax ginseng [Sukweenadhi 2017]
- of the recombinant enzyme, using the hanging drop, vapor diffusion method, the recombinant enzyme forms monoclinic crystals in space group C2 with a: 132.80 A, b: 53.26 A, c: 171.96 A and beta: 106.93°; Pisum sativum [Patterson 1994]
- the crystal structures of the CCP2APX and CCP2APX/F191 mutants are solved; Saccharomyces cerevisiae [Meharenna 2008]

References:
[Dalton 1987] Dalton, D.A.; Hanus, F.J.; Russell, S.A.; Evans, H.J. Purification, properties, and distribution of ascorbate peroxidase in legume root nodules (1987), Plant Physiol., 83, 789-794.
[Gerbling 1984] Gerbling, K.P.; Kelly, G.J.; Fischer, K.H.; Latzko, E. Partial purification an properties of soluble ascorbate peroxidases from pea leaves (1984), J. Plant Physiol., 115, 59-67.
[Shigeoka 1980a] Shigeoka, S.; Nakano, Y.; Kitaoka, S. Metabolism of hydrogen peroxide in Euglena gracilis Z by L-ascorbic acid peroxidase (1980), Biochem. J., 186, 377-380.
[Shigeoka 1980b] Shigeoka, S.; Nahana, Y.; Kitaoka, S. Purification and some properties of L-ascorbic-acid-specific peroxidase in Euglena gracilis Z (1980), Arch. Biochem. Biophys., 201, 121-127.
[Nakano 1987] Nakano, Y.; Asada, K. Purification of ascorbate peroxidase in spinach chloroplasts; its inactivation in ascorbate-depleted medium and reactivation by monodehydroascorbate radical (1987), Plant Cell Physiol., 28, 131-140.
[Koshiba 1993] Koshiba, T. Cytosolic ascorbate peroxidase in seedlings and leaves of maize (Zea mays) (1993), Plant Cell Physiol., 34, 713-721.
[Patterson 1994] Patterson, W.R.; Poulos, T.L. Characterization and Crystallization of Recombinant Pea Cytosolic Ascorbate Peroxidase (1994), J. Biol. Chem., 269, 17020-17024.
[Durner 1995] Durner, J.; Klessig, D.F. Inhibition of ascorbate peroxidase by salicylic acid and 2,6-dichloroisonicotinic acid, two inducers of plant defense responses (1995), Proc. Natl. Acad. Sci. USA, 92, 11312-11316.
[Dalton 1996] Dalton, D.A.; Diaz del Castillo, L.; Kahn, M.L.; Joyner, S.L.; Chatfield, J.M. Heterologous expression and characterization of soybean cytosolic ascorbate peroxidase (1996), Arch. Biochem. Biophys., 328, 1-8.
[Ishikawa 1996] Ishikawa, T.; Takeda, T.; Shigeoka, S. Purification and characterization of cytosolic ascorbate peroxidase from komatsuna (Brassica rapa) (1996), Plant Sci., 120, 11-18.
[Mathews 1997] Mathews, M.C.; Summers, C.B.; Felton, G.W. Ascorbate peroxidase: a novel antioxidant enzyme in insects (1997), Arch. Insect Biochem. Physiol., 34, 57-68.
[Ohya 1997] Ohya, T.; Morimura, Y.; Saji, H.; Mihara, T.; Ikawa, T. Purification and characterization of ascorbate peroxidase in roots of Japanese radish (1997), Plant Sci., 125, 137-145.
[Caldwell 1998] Caldwell, C.R.; Turano, F.J.; McMahon, M.B. Identification of two cytosolic ascorbate peroxidase cDNAs from soybean leaves and characterization of their products by functional expression in E. coli (1998), Planta, 204, 120-126.
[Kvaratskhelia 1997] Kvaratskhelia, M.; George, S.J.; Thorneley, R.N. Salicylic acid is a reducing substrate and not an effective inhibitor of ascorbate peroxidase (1997), J. Biol. Chem., 272, 20998-21001.
[Takeda 1998] Takeda, T.; Yoshimura, K.; Ishikawa, T.; Shigeoka, S. Purification and characterization of ascorbate peroxidase in Chlorella vulgaris (1998), Biochimie, 80, 295-301.
[Jones 1998] Jones, D.K.; Dalton, D.A.; Rosell, F.I.; Raven, E.L. Class I heme peroxidases: characterization of soybean ascorbate peroxidase (1998), Arch. Biochem. Biophys., 360, 173-178.
[Mandelman 1998] Mandelman, D.; Jamal, J.; Poulos, T.L. Identification of two electron-transfer sites in ascorbate peroxidase using chemical modification, enzyme kinetics, and crystallography (1998), Biochemistry, 37, 17610-17617.
[Takeda 2000] Takeda, T.; Yoshimura, K.; Yoshii, M.; Kanahoshi, H.; Miyasaka, H.; Shigeoka, S. Molecular characterization and physiological role of ascorbate peroxidase from halotolerant Chlamydomonas sp. W80 strain (2000), Arch. Biochem. Biophys., 376, 82-90.
[De Leonardis 2000] De Leonardis, S.; Dipierro, N.; Dipierro, S. Purification and characterization of an ascorbate peroxidase from potato tuber mitochondria (2000), Plant Physiol. Biochem., 38, 773-779.
[Sano 2001] Sano, S.; Ueda, M.; Kitajima, S.; Takeda, T.; Shigeoka, S.; Kurano, N.; Miyachi, S.; Miyake, C.; Yokota, A. Characterization of ascorbate peroxidases from unicellular red alga Galdieria partita (2001), Plant Cell Physiol., 42, 433-440.
[Kitajima 2002] Kitajima, S.; Ueda, M.; Sano, S.; Miyake, C.; Kohchi, T.; Tomizawa, K.; Shigeoka, S.; Yokota, A. Stable form of ascorbate peroxidase from the red alga Galdieria partita similar to both chloroplastic and cytosolic isoforms of higher plants (2002), Biosci. Biotechnol. Biochem., 66, 2367-2375.
[Ghamsari 2004] Ghamsari, L.; Keyhani, E. The distinctive features of ascorbate peroxidase in dormant Crocus sativus L. corm (2004), Acta Hortic., 650, 119-125.
[Karyotou 2005] Karyotou, K.; Donaldson, R.P. Ascorbate peroxidase, a scavenger of hydrogen peroxide in glyoxysomal membranes (2005), Arch. Biochem. Biophys., 434, 248-257.
[Sharp 2003] Sharp, K.H.; Mewies, M.; Moody, P.C.; Raven, E.L. Crystal structure of the ascorbate peroxidase-ascorbate complex (2003), Nat. Struct. Biol., 10, 303-307.
[Sharma 2004] Sharma, P.; Dubey, R.S. Ascorbate peroxidase from rice seedlings: properties of enzyme isoforms, effects of stresses and protective roles of osmolytes (2004), Plant Sci., 167, 541-550.
[Lu 2007a] Lu, H.; Han, R.L.; Jiang, X.N. Heterologous expression and characterization of a proxidomal ascorbate peroxidase from Populus tomentosa (2007), Mol. Biol. Rep., 36, 21-27.
[Li 2007] Li, H.B.; Qin, Y.M.; Pang, Y.; Song, W.Q.; Mei, W.Q.; Zhu, Y.X. A cotton ascorbate peroxidase is involved in hydrogen peroxide homeostasis during fibre cell development (2007), New Phytol., 175, 462-471.
[Burritt 2008] Burritt, D.J. The polycyclic aromatic hydrocarbon phenanthrene causes oxidative stress and alters polyamine metabolism in the aquatic liverwort Riccia fluitans L (2008), Plant Cell Environ., 31, 1416-1431.
[Meharenna 2008] Meharenna, Y.T.; Oertel, P.; Bhaskar, B.; Poulos, T.L. Engineering ascorbate peroxidase activity into cytochrome c peroxidase (2008), Biochemistry, 47, 10324-10332.
[Zhou 2009] Zhou, B.; Guo, Z. Calcium is involved in the abscisic acid-induced ascorbate peroxidase, superoxide dismutase and chilling resistance in Stylosanthes guianensis (2009), Biol. Plant., 53, 63-68.
[Xu 2008] Xu, W.; Shi, W.; Liu, F.; Ueda, A.; Takabe, T. Enhanced zinc and cadmium tolerance and accumulation in transgenic Arabidopsis plants constitutively overexpressing a barley gene (HvAPX1) that encodes a peroxisomal ascorbate peroxidase (2008), Botany, 86, 567-575.
[Dolai 2008] Dolai, S.; Yadav, R.K.; Pal, S.; Adak, S. Leishmania major ascorbate peroxidase overexpression protects cells against reactive oxygen species-mediated cardiolipin oxidation (2008), Free Radic. Biol. Med., 45, 1520-1529.
[Koussevitzky 2008] Koussevitzky, S.; Suzuki, N.; Huntington, S.; Armijo, L.; Sha, W.; Cortes, D.; Shulaev, V.; Mittler, R. Ascorbate peroxidase 1 plays a key role in the response of Arabidopsis thaliana to stress combination (2008), J. Biol. Chem., 283, 34197-34203.
[Reddy 2009] Reddy, R.A.; Kumar, B.; Reddy, P.S.; Mishra, R.N.; Mahanty, S.; Kaul, T.; Nair, S.; Sopory, S.K.; Reddy, M.K. Molecular cloning and characterization of genes encoding Pennisetum glaucum ascorbate peroxidase and heat-shock factor: interlinking oxidative and heat-stress responses (2009), J. Plant Physiol., 166, 1646-1659.
[Li 2009] Li, Y.; Hai, R.; Du, X.; Jiang, X.; Lu, H. Over-expression of a Populus peroxisomal ascorbate peroxidase (PpAPX) gene in tobacco plants enhances stress tolerance (2009), Plant Breed., 128, 404-410.
[Hirooka 2009] Hirooka, S.; Misumi, O.; Yoshida, M.; Mori, T.; Nishida, K.; Yagisawa, F.; Yoshida, Y.; Fujiwara, T.; Kuroiwa, H.; Kuroiwa, T. Expression of the Cyanidioschyzon merolae stromal ascorbate peroxidase in Arabidopsis thaliana enhances thermotolerance (2009), Plant Cell Rep., 28, 1881-1893.
[Ishikawa 2010] Ishikawa, T.; Tajima, N.; Nishikawa, H.; Gao, Y.; Rapolu, M.; Shibata, H.; Sawa, Y.; Shigeoka, S. Euglena gracilis ascorbate peroxidase forms an intramolecular dimeric structure: its unique molecular characterization (2010), Biochem. J., 426, 125-134.
[Sajitha Rajan 2010] Sajitha Rajan, S.; Murugan, K. Purification and kinetic characterization of the liverwort Pallavicinia lyelli (Hook.) S. Gray. cytosolic ascorbate peroxidase (2010), Plant Physiol. Biochem., 48, 758-763.
[Dai 2012] Dai, Y.; Huang, C.; Wen, L.; Sheu, D.; Lin, C. Lemon ascorbate peroxidase: cDNA cloning and biochemical characterization (2012), Bot. Stud., 53, 9-17.
[Bhatt 2013] Bhatt, D.; Saxena, S.C.; Jain, S.; Dobriyal, A.K.; Majee, M.; Arora, S. Cloning, expression and functional validation of drought inducible ascorbate peroxidase (Ec-apx1) from Eleusine coracana (2013), Mol. Biol. Rep., 40, 1155-1165.
[Kovacs 2013] Kovacs, F.A.; Sarath, G.; Woodworth, K.; Twigg, P.; Tobias, C.M. Abolishing activity against ascorbate in a cytosolic ascorbate peroxidase from switchgrass (2013), Phytochemistry, 94, 45-52.
[Kumar 2014] Kumar, A.; Das, S.; Purkait, B.; Sardar, A.H.; Ghosh, A.K.; Dikhit, M.R.; Abhishek, K.; Das, P. Ascorbate peroxidase, a key molecule regulating amphotericin B resistance in clinical isolates of Leishmania donovani (2014), Antimicrob. Agents Chemother., 58, 6172-6184 .
[Tripathi 2016] Tripathi, K.; Pandey, S.; Malik, M.; Sathelly, K.; Kaul, T. Molecular model of thylakoid membrane bound (SlAPX6) ascorbate peroxidase from Solanum lycopersicum (2016), Bioinformation, 12, 44-47 .
[Singh 2014] Singh, I.; Shah, K. Evidences for structural basis of altered ascorbate peroxidase activity in cadmium-stressed rice plants exposed to jasmonate (2014), Biometals, 27, 247-263 .
[Zhang 2015] Zhang, M.; Gong, M.; Yang, Y.; Li, X.; Wang, H.; Zou, Z. Improvement on the thermal stability and activity of plant cytosolic ascorbate peroxidase 1 by tailing hyper-acidic fusion partners (2015), Biotechnol. Lett., 37, 891-898 .
[Sukweenadhi 2017] Sukweenadhi, J.; Kim, Y.; Rahimi, S.; Silva, J.; Myagmarjav, D.; Kwon, W.; Yang, D. Overexpression of a cytosolic ascorbate peroxidase from Panax ginseng enhanced salt tolerance in Arabidopsis thaliana (2017), Plant Cell Tissue Organ Cult., 129, 337-350 .
[Cao 2017] Cao, S.; Du, X.; Li, L.; Liu, Y.; Zhang, L.; Pan, X.; Li, Y.; Li, H.; Lu, H. Overexpression of Populus tomentosa cytosolic ascorbate peroxidase enhances abiotic stress tolerance in tobacco plants (2017), Russ. J. Plant Physiol., 64, 224-234 .
[Xiao 2021] Xiao, L.; Jiang, G.; Yan, H.; Lai, H.; Su, X.; Jiang, Y.; Duan, X. Methionine sulfoxide reductase B regulates the activity of ascorbate peroxidase of banana fruit (2021), Antioxidants (Basel), 10, 310 .
[Hartmann 2019] Hartmann, J.; Asch, F. Extraction, storage duration, and storage temperature affect the activity of ascorbate peroxidase, glutathione reductase, and superoxide dismutase in rice tissue (2019), Biology, 8, 70 .
[Liu 2019] Liu, J.X.; Feng, K.; Duan, A.Q.; Li, H.; Yang, Q.Q.; Xu, Z.S.; Xiong, A.S. Isolation, purification and characterization of an ascorbate peroxidase from celery and overexpression of the AgAPX1 gene enhanced ascorbate content and drought tolerance in Arabidopsis (2019), BMC Plant Biol., 19, 488 .
[Onele 2021] Onele, A.; Chasov, A.; Viktorova, L.; Minibayeva, F.; Beckett, R. Characterization and expression analysis of ascorbate peroxidase from the moss Dicranum scoparium during abiotic stresses (2021), Bryologist, 124, 68-84 .
[Denli 2020] Denli, Z.; Dogru, M.; Arabaci, G. Extraction, characterization and inhibition sensitivity of ascorbate peroxidase from kiwano (Cucumis metuliferus) (2020), Fresenius Environ. Bull., 29, 1516-1521 .
[Kaur 2021] Kaur, S.; Prakash, P.; Bak, D.H.; Hong, S.H.; Cho, C.; Chung, M.S.; Kim, J.H.; Lee, S.; Bai, H.W.; Lee, S.Y.; Chung, B.Y.; Lee, S.S. Regulation of dual activity of ascorbate peroxidase 1 from Arabidopsis thaliana by conformational changes and posttranslational modifications (2021), Front. Plant Sci., 12, 678111 .
[Yadav 2019] Yadav, K.S.; Yadav, P.; Sharma, S.; Khare, S.K. Role of Musa paradisiaca ascorbate peroxidase in the transformation of methyl phenyl sulfide to its sulfoxide (2019), Int. J. Biol. Macromol., 122, 962-968 .
[Turner 2018] Turner, D.D.; Lad, L.; Kwon, H.; Basran, J.; Carr, K.H.; Moody, P.C.E.; Raven, E.L. The role of Ala134 in controlling substrate binding and reactivity in ascorbate peroxidase (2018), J. Inorg. Biochem., 180, 230-234 .
[Ma 2019] Ma, W.; Yang, Y. Cloning, expression and purification of an ascorbate peroxidase gene from Rhus chinensis (2019), J. Plant Biochem. Biotechnol., 28, 223-229 .
[Skodova-Sverakova 2020] Skodova-Sverakova, I.; Zahonova, K.; Buckova, B.; Fuessy, Z.; Yurchenko, V.; Lukes, J. Catalase and ascorbate peroxidase in Euglenozoan protists (2020), Pathogens, 9, 317 .
[Ma 2021] Ma, Y.; Ren, X.; Liang, C. Exogenous Ca2+ enhances antioxidant defense in rice to simulated acid rain by regulating ascorbate peroxidase and glutathione reductase (2021), Planta, 254, 41 .
[Wu 2019] Wu, B.; Wang, B. Comparative analysis of ascorbate peroxidases (APXs) from selected plants with a special focus on Oryza sativa employing public databases (2019), PLoS ONE, 14, e0226543 .